# TRY5 regulon

Organism: Candida albicans SC5314
Source: YEASTRACT+
Targets: 115 genes: 0 with DNA binding evidence, 115 with expression evidence, 0 with both
Sign: positive means that the factor raises the gene's expression

Microarray analysis - wt vs TF mutant (indirect evidence; PMID 22359502). Strain SC5314. Condition: Spider medium. Genes positively regulated (12):
ALS3, CRH12, CRZ2, ECE1, HWP1, HYR1, HYR3, PGA26, PGA49, PGA58, SAP5, SAP6

Microarray analysis - WT vs TF Deletion (indirect evidence; PMID 22359502). Strain DAY185. Condition: Grown from overnight YPD cultures and inoculated into 50 ml Spider medium at OD 0.2 for 8 hours at 37°C with 220-rpm agitation. Transcription factor gene deletion. Genes negatively regulated (17):
ALS4, ARO8, C4_01710C_A, C5_00040C_A, CIT1, CSH1, HTA2, MET10, MKC1, PGA17, PGA63, PIL1, RCT1, SNF5, SOD4, TRR1, TUP1

Microarray analysis - wt vs TF mutant (indirect evidence; PMID 22359502). Strain SC5314. Condition: Spider medium. Genes negatively regulated (4):
AOX2, DDR48, PRA1, ZRT101

Microarray analysis - WT vs TF Deletion (indirect evidence; PMID 22359502). Strain DAY185. Condition: Grown from overnight YPD cultures and inoculated into 50 ml Spider medium at OD 0.2 for 8 hours at 37°C with 220-rpm agitation. Transcription factor gene deletion. Genes positively regulated (82):
ADH1, ADH5, AGP2, ALS7, C1_05160C_A, C1_08610C_A, C1_11320C_A, C3_01540W_A, C4_01340W_A, C6_03370W_A, C7_00310C_A, C7_01510W_A, C7_04320W_A, CAS5, CDR1, CDR2, CHT1, CPH1, CPH2, CRH11, CR_01440C_A, CR_08260C_A, CR_10310W_A, DFG5, ECM33,
ERG1, FGR23, FLO9, GCA1, GCA2, GPD2, HGT12, HGT6, HWP2, IFF3, IFF4, IFF5, KIP4, MDR1, PBR1, PGA10, PGA11, PGA12, PGA16, PGA18, PGA22, PGA23, PGA27, PGA28, PGA30,
PGA31, PGA34, PGA37, PGA39, PGA41, PGA42, PGA46, PGA50, PGA57, PGA60, PGA61, QDR1, RBR1, RHR2, RME1, RNR22, SAP2, SAP3, SAP4, SAP8, SGA1, SOD5, SPR1, SSK1, TYE7,
UCF1, UEC1, VPS28, YAK1, ZCF28, ZFU2, ZSF1

Systematic name: C6_01500C_A
Product: Try5p
